Pathway figure: Putative floral development regulatory network of reblooming bearded iris
Paper: To bloom once or more times: the reblooming mechanisms of Iris germanica revealed by transcriptome profiling. Zhuping Fan, et al. BMC Genomics. 2020;21:553. PMC7430825, F8
Text mining of the figure suggests these Homo sapiens genes: TNFSF14, KRT20, TRNT1, PRR9, ELF3, COP1, SIPA1, CLOCK, FOS, FOSB, FOSL2, JUN, JUNB, FOSL1, JUND, UBXN11, NES

Caption: The putative floral development regulatory network of reblooming bearded iris. This regulatory network was modified and integrated from the transcriptome sequencing results of the circadian rhythm related genes, the flowering pathway (including vernalization and photoperiod pathways) genes and the growth related pathway genes. Dark-blue indicates a relative increase of expression, and light-blue represents a relative decrease of expression. T1-T6 represents the six developmental stages in Table . OB and RB represent once-bloomers and rebloomers, respectively
